Betaine degradation in Rattus norvegicus (Rat)

Class: Amine and polyamine degradation

Sub-pathway: sarcosine from betaine
Step 1 of 2: Betaine--homocysteine S-methyltransferase 1, gene Bhmt, UniProt O09171, EC 2.1.1.5
  L-homocysteine + glycine betaine => N,N-dimethylglycine + L-methionine [RHEA:22336] PMID:12487625, PMID:28288879
  Cofactors: Zn(2+)
  Location: Cytoplasm, cytosol. Nucleus
Step 2 of 2: Dimethylglycine dehydrogenase, mitochondrial, gene Dmgdh, UniProt Q63342, EC 1.5.8.4
  (6S)-5,6,7,8-tetrahydrofolyl-(gamma-L-Glu)(n) + N,N-dimethylglycine + oxidized [electron-transfer flavoprotein] + H(+) = (6R)-5,10-methylenetetrahydrofolyl-(gamma-L-Glu)(n) + sarcosine + reduced [electron-transfer flavoprotein] [RHEA:52856] PMID:2417560, PMID:24858690
  Cofactors: FAD
  Location: Mitochondrion
